NUAK2 (Homo sapiens): relations recorded in HumanCyc
Pathway Commons derived these pairs by rule from the database's reactions. Any PMIDs belong to those reactions, and may not test the pair.

NUAK2 catalyses a step that follows the step catalysed by OGA [PMID 11788610].